MNXR195976: R06798

Reaction: Pelargonidin 3-glucoside = Bisdemalonylsalvianin
Not balanced or not checked.
Compounds:
- Pelargonidin 3-glucoside (MNXM1368464; seedM:cpd08919), C21H20O10, charge 0, SMILES O=C1C=C(O)C=C2OC(C3=CC=C(O)C=C3)=C(O[C@@H]3O[C@H](CO)[C@@H](O)[C@H](O)[C@H]3O)C=C12
- Bisdemalonylsalvianin (MNXM1371429; seedM:cpd09271), C36H36O18, charge 0, SMILES O=C1C=C2OC(C3=CC=C(O)C=C3)=C(O[C@@H]3O[C@H](COC(=O)/C=C/C4=CC=C(O)C(O)=C4)[C@@H](O)[C@H](O)[C@H]3O)C=C2C(O[C@@H]2O[C@H](CO)[C@@H](O)[C@H](O)[C@H]2O)=C1

The same reaction in each source database:
- ModelSEED rxn04613 (R06798): Pelargonidin 3-glucoside = Bisdemalonylsalvianin
